Relations of Homo sapiens BHLHE23 in Comparative Toxicogenomics Database, through Pathway Commons
This database curates links between chemicals and genes. Its gene-to-gene pairs are inferred by rule, often only because both genes are linked to the same chemical, so the cited papers may not show a direct effect.

BHLHE23 is affected by CGP 52608 [PMID 28238834]; Resveratrol [PMID 23557933]; arsenite(3-) [PMID 23974009]; benzo[a]pyrene [PMID 27901495]; iron dichloride [PMID 35984750]; valproic acid [PMID 29154799].
BHLHE23 is in a complex with RORA.